C1b-C2b:*-*:C1z+C6a-C2c+C6a; C1z-C2c:O7x-*:C1b+C2x+S4a-C2b+C2b+S4a; O7x-O6a:C1z-*:C7x-C6a
KEGG reaction class RC01359 (atom-type changes at the reaction centre, the different atoms and the matched atoms)

[Substrate-product pairs]
3-Sulfomuconate / 4-Sulfolactone

[Reactions]
3-Sulfomuconate <=> 4-Sulfolactone (R05394)

[Pathways]
Aminobenzoate degradation (rn00627)
Microbial metabolism in diverse environments (rn01120)
